MNXR160802: Phosphatidylinositol-4-phosphate 5-phosphatase (20:5(5Z,8Z,11Z,14Z,17Z)/16:1(9Z))

Reaction: 1-Phosphatidyl-1D-myo-inositol 4,5-bisphosphate(20:5(5Z,8Z,11Z,14Z,17Z)/16:1(9Z)) (MNXM1093660) + H2O (WATER) = 1-Phosphatidyl-1D-myo-inositol 4-phosphate(20:5(5Z,8Z,11Z,14Z,17Z)/16:1(9Z)) (MNXM1093678) + phosphate (MNXM9)
Not balanced or not checked.

The same reaction in each source database:
- BiGG PIP5P_EPA_HDE_c (Phosphatidylinositol-4-phosphate 5-phosphatase (20:5(5Z,8Z,11Z,14Z,17Z)/16:1(9Z))): Phosphate + 1-Phosphatidyl-1D-myo-inositol 4-phosphate(20:5(5Z,8Z,11Z,14Z,17Z)/16:1(9Z)) = H2O H2O + 1-Phosphatidyl-1D-myo-inositol 4,5-bisphosphate(20:5(5Z,8Z,11Z,14Z,17Z)/16:1(9Z))
